Cethromycin (USAN/INN)
KEGG drug D02391

[Properties]
Formula: C42H59N3O10
Exact mass: 765.4200
Mol weight: 765.93

[Efficacy]
Antibacterial, Protein biosynthesis inhibitor

[Targets]
50S ribosomal subunit

[Pathways of the targets]
Ribosome (ko03010)

[Classification]
Antimicrobials > Antibacterials > Protein biosynthesis inhibitor > Macrolide

[Comment]
Ketolide
Same as: C12020

[Cross-references]
CAS: 205110-48-1
PubChem: 7849450
PDB-CCD: 773[PDBj]
LigandBox: D02391
